BAAT (bile acid CoA: amino acid N-acyltransferase (glycine N-choloyltransferase))
Signalling relations curated in SPIKE. Organism: Homo sapiens.

- Interacts with: SLC7A11 (IP) [PMID 16189514]